KYAT1 (Homo sapiens): relations recorded in Comparative Toxicogenomics Database
This database curates links between chemicals and genes. Its gene-to-gene pairs are inferred by rule, often only because both genes are linked to the same chemical, so the cited papers may not show a direct effect.

KYAT1 catalyses a step that follows the step catalysed by SLC3A1 [PMID 14978168, 18845132, 22093698]; SLC3A2 [PMID 7883047, 22093698]; SLC7A11 [PMID 22093698]; SLC7A8 [PMID 22093698, 28786956]; SLC7A9 [PMID 8908429, 10559215, 10756023, 12739169, 13357462, 14978168 and 2 more].
KYAT1 controls consumption of L-cystathionine [PMID 22093698]; L-cystine [PMID 22093698]; L-methionine [PMID 22093698]; lanthionine [PMID 22093698].
KYAT1 is affected by 5-aza-2'-deoxycytidine [PMID 23300844]; Delta(9)-tetrahydrocannabinol [PMID 29691375]; S-(1,2-dichlorovinyl)-L-cysteine [PMID 37544576]; aflatoxin B1 [PMID 19770486, 22100608, 28458013]; avobenzone [PMID 31016361]; benzo[a]pyrene [PMID 19770486, 20127859, 21715664, 32234424]; bisphenol A [PMID 31601247]; cisplatin [PMID 23300844, 27392435]; cobalt dichloride [PMID 19376846]; colforsin daropate hydrochloride [PMID 37544576]; cyclosporin A [PMID 20106945]; methyl methanesulfonate [PMID 23649840]; quinolin-8-ol [PMID 21632981]; senecionine [PMID 26100227]; sunitinib [PMID 31533062]; valproic acid [PMID 29154799].